Pathway figure: S-Adenosylhomocysteine Hydrolase Downregulation on Wnt Signaling Pathway in SW480 Cells
Paper: Effects of S-Adenosylhomocysteine Hydrolase Downregulation on Wnt Signaling Pathway in SW480 Cells. Ivana Pavičić, et al. Int J Mol Sci. 2023 Nov;24(22). PMC10671441, F8
Possible Homo sapiens genes, matched automatically to the figure's text: CSF3, TH, HGF, MYC, FAS, CFLAR, BCL2, APOF, POLI

Caption: IPA Core analysis of the Tumor Microenvironment Pathway in SW480 AHCY deficient cells with increased expression of LEF1 protein
